A KEGG ortholog group

[Reactions catalysed]
1,4-beta-D-Mannan + (n-1) H2O <=> n D-Mannose (R01332)

[Pathways]
Fructose and mannose metabolism (map00051)
Metabolic pathways (map01100)
Quorum sensing (map02024)

[Functional classification]
Enzymes > 3. Hydrolases > 3.2  Glycosylases > 3.2.1  Glycosidases, i.e. enzymes that hydrolyse O- and S-glycosyl compounds > 3.2.1.78  this ortholog

This ortholog is mannan endo-1,4-beta-mannosidase.
KEGG ortholog K01218
Symbol: gmuG
EC: 3.2.1.78

[Genes in model organisms]
Bacillus subtilis subsp. subtilis 168: gmuG

[Cross-references]
COG: COG4124
GO: 0016985
CAZy: GH26

[References]
Sadaie Y et al. Glucomannan utilization operon of Bacillus subtilis. FEMS Microbiol Lett 279:103-9 (2008) doi:10.1111/j.1574-6968.2007.01018.x
